Telmisartan
Rattus norvegicus, Comparative Toxicogenomics Database, MeSH D000077333

Telmisartan results in decreased expression of mRNA:
- Ace, Agt, Agtr1a, Cyba, Cybb, Ncf1, Tgfb1, Vegfa (PMID 19171132)
- Cacna1g, Cacna1h (PMID 19292980)
- Ace2 (PMID 25973029)
- Ccr2 (PMID 17922026)

Telmisartan results in decreased expression of protein:
- Casp3, Gfap, Il6, Tnf (PMID 29909460)
- Ace, Ace2 (PMID 25973029)
- Ddit3, Hspa5 (PMID 19102871)
- Agt (PMID 9533614)
- Ccl2 (PMID 17922026)
- Mmp2 (PMID 21054405)
- Ncf1 (PMID 19171132)

Telmisartan results in increased expression of protein:
- Ace2, Mas1 (PMID 28656296)
- Il10 (PMID 29909460)
- Ins1 (PMID 19171132)
- Ppard (PMID 20176998)
- Ren (PMID 9533614)

Telmisartan results in increased expression of mRNA:
- AGTR1, Ren (PMID 9533614)
- Ace2 (PMID 29909460)

Telmisartan results in increased activity of protein:
- Ahr (PMID 28728110)
- Ptgs2 (PMID 34339004)

Telmisartan binds to protein:
- AGTR1 (PMID 8220885)

Telmisartan results in decreased activity of protein:
- Gsr (PMID 34339004)

Telmisartan results in decreased phosphorylation of protein:
- Mapk14 (PMID 19292980)

Interactions in context:
- Telmisartan inhibits the reaction [Pregabalin results in increased expression of ACE protein] (PMID 31629013)
- Telmisartan inhibits the reaction [Pregabalin results in decreased expression of ACE2 protein] (PMID 31629013)
- Telmisartan inhibits the reaction [AGT protein results in decreased expression of PLAU mRNA] (PMID 19706694)
- Telmisartan inhibits the reaction [AGT protein results in decreased expression of SYP protein] (PMID 18487452)
- Telmisartan inhibits the reaction [AGT protein results in increased expression of AGTR1A mRNA] (PMID 19706694)
- Telmisartan inhibits the reaction [AGT protein results in increased expression of CACNA1G mRNA] (PMID 19292980)
- Telmisartan inhibits the reaction [AGT protein results in increased expression of CACNA1H mRNA] (PMID 19292980)
- Telmisartan inhibits the reaction [AGT protein results in increased expression of CRH protein] (PMID 33872574)
- Telmisartan inhibits the reaction [AGT protein results in increased expression of FN1 mRNA] (PMID 19706694)
- Telmisartan inhibits the reaction [AGT protein results in increased expression of FN1 protein] (PMID 19706694)
- Telmisartan inhibits the reaction [AGT protein results in increased expression of FOS protein] (PMID 33872574)
- Telmisartan inhibits the reaction [AGT protein results in increased expression of IL1B protein] (PMID 33872574)
- Telmisartan inhibits the reaction [AGT protein results in increased expression of IL6 protein] (PMID 19289654)
- Telmisartan inhibits the reaction [AGT protein results in increased expression of SERPINE1 mRNA] (PMID 19706694)
- Telmisartan inhibits the reaction [AGT protein results in increased expression of TGFB1 mRNA] (PMID 19706694)
- Telmisartan inhibits the reaction [AGT protein results in increased expression of TGFB1 protein] (PMID 19706694)
- Telmisartan inhibits the reaction [AGT protein results in increased phosphorylation of MAPK1 protein] (PMID 33872574)
- Telmisartan inhibits the reaction [AGT protein results in increased phosphorylation of MAPK3 protein] (PMID 33872574)
- Telmisartan inhibits the reaction [AGT protein results in increased ubiquitination of SYP protein] (PMID 18487452)
- Telmisartan inhibits the reaction [arsenite results in increased expression of AGT protein] (PMID 34339004)
- Telmisartan inhibits the reaction [Diatrizoate results in increased expression of AGT protein] (PMID 19452295)
- Telmisartan inhibits the reaction [Iohexol results in increased expression of AGT protein] (PMID 19452295)
- Telmisartan inhibits the reaction [Pregabalin results in decreased expression of AGT protein] (PMID 31629013)
- Telmisartan binds to and results in decreased activity of AGTR1 protein (PMID 9728324)
- Telmisartan inhibits the reaction [Pregabalin results in increased expression of AGTR1 protein] (PMID 31629013)
- Telmisartan inhibits the reaction [Daunorubicin results in increased expression of AGTR1A protein] (PMID 20888384)
- Telmisartan inhibits the reaction [Methotrexate results in increased expression of and results in increased secretion of ALPL protein] (PMID 27269004)
- Telmisartan inhibits the reaction [Cadmium Chloride results in increased expression of ANG2 protein] (PMID 23750309)
- Telmisartan inhibits the reaction [Trinitrobenzenesulfonic Acid results in increased expression of BAX mRNA] (PMID 24831514)
- Telmisartan inhibits the reaction [Trinitrobenzenesulfonic Acid results in decreased expression of BCL2 mRNA] (PMID 24831514)
- 2-(2-amino-3-methoxyphenyl)-4H-1-benzopyran-4-one inhibits the reaction [Telmisartan results in decreased expression of CACNA1G mRNA] (PMID 19292980)
- SB 203580 inhibits the reaction [Telmisartan results in decreased expression of CACNA1G mRNA] (PMID 19292980)
- 2-(2-amino-3-methoxyphenyl)-4H-1-benzopyran-4-one inhibits the reaction [Telmisartan results in decreased expression of CACNA1H mRNA] (PMID 19292980)
- SB 203580 inhibits the reaction [Telmisartan results in decreased expression of CACNA1H mRNA] (PMID 19292980)
- Telmisartan inhibits the reaction [Cadmium Chloride results in increased expression of CASP3 protein] (PMID 21819444)
- Telmisartan inhibits the reaction [Diatrizoate results in increased activity of CASP3 protein] (PMID 19452295)
- Telmisartan inhibits the reaction [Iohexol results in increased activity of CASP3 protein] (PMID 19452295)
- Telmisartan inhibits the reaction [Methotrexate results in increased expression of CASP3 protein] (PMID 27269004)
- Telmisartan inhibits the reaction [sodium arsenite results in increased expression of CASP3] (PMID 26439596)
- Telmisartan inhibits the reaction [Trinitrobenzenesulfonic Acid results in increased expression of and results in increased activity of CASP3 protein] (PMID 24831514)
- Telmisartan inhibits the reaction [Trinitrobenzenesulfonic Acid results in increased expression of CASP3 mRNA] (PMID 24831514)
- Telmisartan inhibits the reaction [arsenite results in decreased activity of CAT protein] (PMID 34339004)
- Telmisartan inhibits the reaction [Cadmium Chloride results in decreased activity of CAT protein] (PMID 23750309)
- Telmisartan inhibits the reaction [Carbon Tetrachloride results in decreased activity of CAT protein] (PMID 26929000)
- Telmisartan inhibits the reaction [TNF protein promotes the reaction [CEBPB protein binds to IL6 promoter]] (PMID 19289654)
- Telmisartan inhibits the reaction [Daunorubicin results in increased expression of CYBA protein] (PMID 21054405)
- Telmisartan inhibits the reaction [arsenite results in increased expression of CYBB mRNA] (PMID 34339004)
- Telmisartan inhibits the reaction [Trinitrobenzenesulfonic Acid results in increased expression of CYCS mRNA] (PMID 24831514)
- Telmisartan inhibits the reaction [Daunorubicin results in increased expression of EDN1 protein] (PMID 20888384)
- Telmisartan inhibits the reaction [Daunorubicin results in increased expression of EDNRA protein] (PMID 20888384)
- Telmisartan promotes the reaction [Daunorubicin results in increased expression of EDNRB protein] (PMID 20888384)
- Telmisartan inhibits the reaction [Cadmium Chloride results in increased expression of FASLG protein] (PMID 21819444)
- Telmisartan inhibits the reaction [Cadmium Chloride results in increased expression of GGT1 protein] (PMID 23750309)
- Telmisartan inhibits the reaction [Methotrexate results in increased expression of and results in increased secretion of GOT1 protein] (PMID 27269004)
- Telmisartan inhibits the reaction [Carbon Tetrachloride results in increased activity of GPT protein] (PMID 26929000)
- Telmisartan inhibits the reaction [Methotrexate results in increased expression of and results in increased secretion of GPT protein] (PMID 27269004)
- Telmisartan inhibits the reaction [arsenite results in decreased activity of GSR protein] (PMID 34339004)
- Telmisartan inhibits the reaction [Daunorubicin results in increased expression of ICAM1 protein] (PMID 20888384)
- Telmisartan inhibits the reaction [Trinitrobenzenesulfonic Acid results in increased expression of IL10 protein] (PMID 24831514)
- Telmisartan inhibits the reaction [arsenite results in increased expression of IL1B protein] (PMID 34339004)
- 2-chloro-5-nitrobenzanilide inhibits the reaction [Telmisartan inhibits the reaction [TNF protein results in increased expression of IL6 mRNA]] (PMID 19289654)
- Telmisartan inhibits the reaction [arsenite results in increased expression of IL6 protein] (PMID 34339004)
- Telmisartan inhibits the reaction [TNF protein results in increased expression of IL6 mRNA] (PMID 19289654)
- Telmisartan inhibits the reaction [TNF protein results in increased expression of IL6 protein] (PMID 19289654)
- Telmisartan inhibits the reaction [Pregabalin results in decreased expression of MAS1 protein] (PMID 31629013)
- Telmisartan inhibits the reaction [Carbon Tetrachloride results in increased activity of MPO protein] (PMID 26929000)
- Telmisartan inhibits the reaction [sodium arsenite results in increased activity of MPO protein] (PMID 26439596)
- Telmisartan inhibits the reaction [Trinitrobenzenesulfonic Acid results in increased activity of MPO protein] (PMID 24831514)
- Telmisartan inhibits the reaction [Daunorubicin results in increased expression of NCF1 protein] (PMID 21054405)
- Telmisartan inhibits the reaction [Daunorubicin results in increased expression of NCF2 protein] (PMID 21054405)
- Telmisartan inhibits the reaction [Cadmium Chloride results in increased expression of NOS2 protein] (PMID 21819444)
- Telmisartan inhibits the reaction [Carbon Tetrachloride results in increased expression of NOS2 protein] (PMID 26929000)
- Telmisartan inhibits the reaction [Methotrexate results in increased expression of NOS2 protein] (PMID 27269004)
- Telmisartan inhibits the reaction [sodium arsenite results in increased expression of NOS2] (PMID 26439596)
- Telmisartan inhibits the reaction [Trinitrobenzenesulfonic Acid results in increased expression of NOS2 mRNA] (PMID 24831514)
- Telmisartan inhibits the reaction [Daunorubicin results in increased expression of NOX4 protein] (PMID 21054405)
- Telmisartan inhibits the reaction [Daunorubicin results in decreased expression of NPHS1 protein] (PMID 20888384)
- Telmisartan inhibits the reaction [Pregabalin results in increased expression of NPPB protein] (PMID 31629013)
- Telmisartan inhibits the reaction [Trinitrobenzenesulfonic Acid results in decreased expression of PPARG mRNA] (PMID 24831514)
- Telmisartan promotes the reaction [Daunorubicin results in increased expression of PPARG protein] (PMID 20888384)
- Telmisartan inhibits the reaction [Pregabalin results in decreased expression of PRKACA protein] (PMID 31629013)
- [Telmisartan co-treated with Aspirin] inhibits the reaction [Streptozocin results in increased expression of PTGS2 protein] (PMID 20223228)
- Telmisartan inhibits the reaction [arsenite results in increased activity of PTGS2 protein] (PMID 34339004)
- Telmisartan inhibits the reaction [Carbon Tetrachloride results in increased expression of PTGS2 protein] (PMID 26929000)
- Telmisartan inhibits the reaction [Daunorubicin results in increased expression of PTGS2 protein] (PMID 20888384)
- Telmisartan inhibits the reaction [Methotrexate results in increased expression of PTGS2 protein] (PMID 27269004)
- Telmisartan inhibits the reaction [sodium arsenite results in increased expression of PTGS2] (PMID 26439596)
- Telmisartan inhibits the reaction [Trinitrobenzenesulfonic Acid results in increased expression of PTGS2 mRNA] (PMID 24831514)
- Telmisartan inhibits the reaction [Cadmium Chloride results in increased expression of PTH1R protein] (PMID 23750309)
- Telmisartan inhibits the reaction [Cadmium Chloride results in increased expression of PTHLH protein] (PMID 23750309)
- [Telmisartan co-treated with Aspirin] inhibits the reaction [Streptozocin results in increased expression of RELA protein] (PMID 20223228)
- Telmisartan inhibits the reaction [Carbon Tetrachloride results in increased expression of RELA protein] (PMID 26929000)
- Telmisartan inhibits the reaction [Trinitrobenzenesulfonic Acid results in increased expression of RELA mRNA] (PMID 24831514)
- Telmisartan inhibits the reaction [Trinitrobenzenesulfonic Acid results in increased expression of RELA protein] (PMID 24831514)
- Telmisartan inhibits the reaction [Methotrexate results in decreased expression of and results in decreased activity of SOD1 protein] (PMID 27269004)
- Telmisartan inhibits the reaction [Daunorubicin results in increased expression of TGFB1 protein] (PMID 20888384)
- [Telmisartan co-treated with Aspirin] inhibits the reaction [Streptozocin results in increased expression of TNF protein] (PMID 20223228)
- Telmisartan inhibits the reaction [arsenite results in increased expression of TNF protein] (PMID 34339004)
- Telmisartan inhibits the reaction [Cadmium Chloride results in increased expression of TNF] (PMID 21819444)
- Telmisartan inhibits the reaction [Carbon Tetrachloride results in increased expression of TNF protein] (PMID 26929000)
- Telmisartan inhibits the reaction [sodium arsenite results in increased expression of TNF] (PMID 26439596)
- Telmisartan inhibits the reaction [Trinitrobenzenesulfonic Acid results in increased expression of TNF protein] (PMID 24831514)
- Telmisartan inhibits the reaction [Daunorubicin results in increased expression of VCAM1 protein] (PMID 20888384)
- Telmisartan inhibits the reaction [sodium arsenite results in increased expression of VEGFA] (PMID 26439596)

Effects on cell and tissue processes:
- Telmisartan inhibits the reaction [Carbon Tetrachloride results in increased alkaline phosphatase activity], in Serum (PMID 26929000)
- 2-chloro-5-nitrobenzanilide inhibits the reaction [Telmisartan results in decreased apoptotic process], in Heart (PMID 20307515)
- Telmisartan inhibits the reaction [Daunorubicin results in increased apoptotic process], in Heart (PMID 21054405)
- Telmisartan inhibits the reaction [Diatrizoate results in increased apoptotic process], in Kidney Tubules (PMID 19452295)
- Telmisartan inhibits the reaction [Iohexol results in increased apoptotic process], in Kidney Tubules (PMID 19452295)
- Telmisartan inhibits the reaction [Trinitrobenzenesulfonic Acid results in increased apoptotic process], in Colon (PMID 24831514)
- Telmisartan results in decreased apoptotic process, in Myocytes, Cardiac (PMID 19102871)
- Telmisartan results in decreased apoptotic process, in Heart (PMID 20307515)
- Telmisartan inhibits the reaction [Cadmium Chloride results in increased cellular lipid catabolic process], in Kidney (PMID 23750309)
- Telmisartan inhibits the reaction [Carbon Tetrachloride results in increased cholesterol biosynthetic process], in Serum (PMID 26929000)
- Telmisartan inhibits the reaction [Trinitrobenzenesulfonic Acid results in increased detection of oxidative stress], in Colon (PMID 24831514)
- Telmisartan inhibits the reaction [[AGT protein affects glutamate metabolic process] which results in increased abundance of Glutamic Acid], in Paraventricular Hypothalamic Nucleus (PMID 33872574)
- Telmisartan inhibits the reaction [Carbon Tetrachloride results in decreased glutathione biosynthetic process], in Liver (PMID 26929000)
- Telmisartan inhibits the reaction [sodium arsenite results in decreased glutathione biosynthetic process], in Testis (PMID 26439596)
- Telmisartan inhibits the reaction [[arsenite affects glutathione metabolic process] which results in decreased abundance of Glutathione], in Aorta (PMID 34339004)
- Telmisartan inhibits the reaction [arsenite results in decreased glutathione peroxidase activity], in Aorta (PMID 34339004)
- Telmisartan inhibits the reaction [Trinitrobenzenesulfonic Acid results in decreased glutathione peroxidase activity], in Colon (PMID 24831514)
- Telmisartan results in decreased glutathione peroxidase activity, in Aorta (PMID 34339004)
- Telmisartan inhibits the reaction [CCL2 protein results in increased leukocyte chemotaxis], in Monocytes (PMID 17922026)
- Telmisartan inhibits the reaction [Carbon Tetrachloride results in increased leukocyte migration involved in inflammatory response], in Liver (PMID 26929000)
- Telmisartan inhibits the reaction [Trinitrobenzenesulfonic Acid results in increased leukocyte migration involved in inflammatory response], in Colon (PMID 24831514)
- Telmisartan inhibits the reaction [[arsenite affects lipid catabolic process] which results in increased abundance of Malondialdehyde], in Aorta (PMID 34339004)
- Telmisartan inhibits the reaction [Carbon Tetrachloride results in increased lipid catabolic process], in Liver (PMID 26929000)
- Telmisartan results in decreased negative regulation of voltage-gated sodium channel activity, in Pituitary Gland, Cell Line, Tumor (PMID 29306026)
- Telmisartan inhibits the reaction [Cadmium Chloride results in increased nitric oxide biosynthetic process], in Kidney (PMID 23750309)
- Telmisartan inhibits the reaction [Carbon Tetrachloride results in increased nitric oxide biosynthetic process], in Liver (PMID 26929000)
- Telmisartan inhibits the reaction [sodium arsenite results in increased nitric oxide biosynthetic process], in Testis (PMID 26439596)
- Telmisartan inhibits the reaction [Trinitrobenzenesulfonic Acid results in increased nitric oxide biosynthetic process], in Colon (PMID 24831514)
- Telmisartan inhibits the reaction [AGT protein results in increased positive regulation of blood pressure], in Tail (PMID 33872574)
- Telmisartan results in increased positive regulation of voltage-gated sodium channel activity, in Pituitary Gland, Cell Line, Tumor (PMID 29306026)
- Telmisartan affects prostaglandin metabolic process, in Aorta (PMID 34339004)
- [Telmisartan affects prostaglandin metabolic process] which results in decreased abundance of Dinoprostone, in Aorta (PMID 34339004)
- Telmisartan inhibits the reaction [[arsenite affects prostaglandin metabolic process] which results in increased abundance of Dinoprostone], in Aorta (PMID 34339004)
- Telmisartan inhibits the reaction [AGT protein modified form results in increased regulation of blood pressure], in Cardiovascular System (PMID 8220885)
- Telmisartan results in decreased regulation of blood pressure, in Cardiovascular System (PMID 18193073, 20176998, 9125273)
- Telmisartan results in decreased regulation of heart rate, in Heart (PMID 9125273)
- Telmisartan results in decreased regulation of organ growth, in Heart Ventricles (PMID 9533614)
- Telmisartan affects response to insulin (PMID 22253423)
- 2-chloro-5-nitrobenzanilide inhibits the reaction [Telmisartan results in decreased response to oxidative stress], in Heart (PMID 20307515)
- Telmisartan inhibits the reaction [Daunorubicin results in increased response to oxidative stress], in Heart (PMID 21054405)
- Telmisartan results in decreased response to oxidative stress, in Islets of Langerhans (PMID 19171132)
- Telmisartan results in decreased response to oxidative stress, in Heart (PMID 20307515)
- Telmisartan inhibits the reaction [[arsenite affects superoxide anion generation] which results in increased abundance of Superoxides], in Aorta (PMID 34339004)
- Telmisartan inhibits the reaction [AGT protein results in decreased superoxide dismutase activity], in Paraventricular Hypothalamic Nucleus (PMID 33872574)
- Telmisartan inhibits the reaction [arsenite results in decreased superoxide dismutase activity], in Aorta (PMID 34339004)
- Telmisartan inhibits the reaction [Carbon Tetrachloride results in decreased superoxide dismutase activity], in Liver (PMID 26929000)
- Telmisartan inhibits the reaction [Trinitrobenzenesulfonic Acid results in decreased superoxide dismutase activity], in Colon (PMID 24831514)
- Telmisartan inhibits the reaction [sodium arsenite results in decreased testosterone biosynthetic process], in Testis (PMID 26439596)
- Telmisartan inhibits the reaction [Carbon Tetrachloride results in increased triglyceride biosynthetic process], in Serum (PMID 26929000)
